Causal activity model. Organism: Mus musculus.

1. activity of Nfkbiz [mutant phenotype: PMID 31182790]
   part of: T cell differentiation [PMID 31182790]

2. activity of Nfkbiz [mutant phenotype: PMID 31182790]
   part of: type II interferon production [PMID 31182790]

3. activity of Nfkbiz [mutant phenotype: PMID 31182790]
   part of: isotype switching [PMID 31182790]

4. activity of Nfkbiz [mutant phenotype: PMID 31182790]
   part of: cytokine production [PMID 31182790]

5. activity of Nfkbiz [mutant phenotype: PMID 31182790]
   part of: T cell mediated immunity [PMID 31182790]

6. activity of Nfkbiz [mutant phenotype: PMID 31182790]
   part of: spleen development [PMID 31182790]

7. activity of Nfkbiz [mutant phenotype: PMID 31182790]
   part of: immunoglobulin production [PMID 31182790]

8. activity of Nfkbiz [mutant phenotype: PMID 31182790]
   part of: T-helper 1 cell differentiation [PMID 31182790]

9. activity of Nfkbiz [mutant phenotype: PMID 31182790]
   part of: defense response to Gram-negative bacterium [PMID 31182790]

Gene products: Nfkbiz

Model: Nfkbiz mouse PMID:31182790